Csn3 (MGI:MGI:107461)
Organism: Mus musculus
Type: Gene Ontology causal activity model

Annotated activities:
- Csn3 has no recorded molecular function [no data found: GO_REF:0000015]
- Csn3 acts causally upstream of or within lactation [mutant phenotype: PMID 16698927]
- Csn3 has nutrient reservoir activity [direct assay: PMID 21789179]
Other statements:
- Csn3 (active in extracellular region) [direct assay: PMID 16698927]